CALM2-KCNQ2 complex
Homo sapiens, CORUM

CaM acts as a mediator in the Ca2+ dependent modulation of KCNQ channels.

Functions: regulation of potassium ion transmembrane transport
Cell line: HEK293 cells
Purification: coimmunoprecipitation
Reference: PMID 12032157

Subunits (2):
- CALM2 (calmodulin 2): Calmodulin-2; 2 copies
- KCNQ2 (potassium voltage-gated channel subfamily Q member 2): Potassium voltage-gated channel subfamily KQT member 2; 2 copies
